Curated chemical-gene interactions, Comparative Toxicogenomics Database
Organism: Oncorhynchus mykiss

The compound results in increased expression of mRNA:
- CYP1A, ESR1, ZRP (PMID 18538753)

The compound binds to protein:
- ESR1 (PMID 11162928)
- SHBG (PMID 11792437)

The compound results in increased activity of protein:
- ESR1 (PMID 11331656)

Compound: Zearalenone (MeSH D015025)
